# Gyl1p/Gyp5p complex
Organism: Saccharomyces cerevisiae S288C
Source: CYC2008 curated catalogue

Subunits:
1. GYL1
2. GYP5

Method: Affinity Capture-Western, Co-localization
References: PMID 15331637